double-stranded uracil-DNA glycosylase
KEGG ortholog K03649
Symbol: mug
EC: 3.2.2.28

Pathways:
  Base excision repair (map03410)

Functional classification:
  KEGG Orthology (KO) > Brite Hierarchies > Protein families: genetic information processing > DNA repair and recombination proteins
  Enzymes > 3. Hydrolases > 3.2  Glycosylases > 3.2.2  Hydrolysing N-glycosyl compounds > 3.2.2.28  double-stranded uracil-DNA glycosylase
  DNA repair and recombination proteins > Prokaryotic type > SSBR (single strand breaks repair) > BER (base exicision repair) > DNA glycosylases

Genes in model organisms:
  Homo sapiens (human): TDG
  Escherichia coli K-12 MG1655: mug

Cross-references:
  COG: COG3663

References:
  O'Neill RJ et al. Mismatch uracil glycosylase from Escherichia coli: a general mismatch or a specific DNA glycosylase? J Biol Chem 278:20526-32 (2003) doi:10.1074/jbc.M210860200
